# phenylsuccinyl-CoA transferase
EC 2.8.3.28
Class: Transferases > Transferring sulfur-containing groups > CoA-transferases
Systematic name: succinyl-CoA:2/3-phenylsuccinate CoA-transferase
Also called: iaaL (gene name)

## Reaction
(1) phenylsuccinate + succinyl-CoA = 2-phenylsuccinyl-CoA + succinate
(2) phenylsuccinate + succinyl-CoA = 3-phenylsuccinyl-CoA + succinate

## Reactions in KEGG
Phenylsuccinate + Succinyl-CoA <=> 2-Phenylsuccinyl-CoA + Succinate (R12981)
Phenylsuccinate + Succinyl-CoA <=> 3-Phenylsuccinyl-CoA + Succinate (R12982)

## Substrates
phenylsuccinate; succinyl-CoA

## Products
2-phenylsuccinyl-CoA; succinate; 3-phenylsuccinyl-CoA

## Comment
The enzyme, characterized from the bacterium Aromatoleum aromaticum, is involved in degradation of (indol-3-yl)acetate, where it is believed to function on (2-aminophenyl)succinate. It has a broad substrate specificity towards other C4-dicarboxylic acids, phenylacetate, and the non-physiological compound 2-naphthylacetate. The enzyme produces 2- and 3-phenylsuccinyl-CoA in equimolar amounts. It can also perform an intramolecular transfer of the CoA moiety to convert 2-phenylsuccinyl-CoA to 3-phenylsuccinyl-CoA.

## Orthologs
phenylsuccinyl-CoA transferase (iaaL, K25761)

## History
EC 2.8.3.28 created 2022

## References
Schuhle K et al. An indoleacetate-CoA ligase and a phenylsuccinyl-CoA transferase involved in anaerobic metabolism of auxin. Environ Microbiol 18:3120-32 (2016) PMID:27102732
